Mbl1 (MGI:MGI:96923)
Organism: Mus musculus
Type: Gene Ontology causal activity model

Annotated activities:
- Mbl1 acts causally upstream of or within complement activation, lectin pathway [genetic interaction: PMID 15148336]
- Mbl1 acts causally upstream of or within positive regulation of phagocytosis [genetic interaction: PMID 15148336]
- Mbl1 acts causally upstream of or within defense response to Gram-positive bacterium (input Staphylococcus aureus) [genetic interaction: PMID 15148336]
- Mbl1 acts causally upstream of or within antibacterial innate immune response (input Staphylococcus aureus) [genetic interaction: PMID 15148336]
Other statements:
- Mbl1 (located in extracellular region (part of serum)) [direct assay: PMID 15148336]